ERV41-ERV46 retrograde receptor complex
Organism: Saccharomyces cerevisiae S288C
Complex Portal accession: CPX-1045

Transporter complex that recognises, binds and returns endoplasmic reticulum (ER) resident proteins that have trafficked to Golgi compartments. Targets proteins lacking the HDEL motif recognised by COPI-coated vesicles. Transported back to the Golgi by COPII (CPX-2523) for the next round of retrograde transport.

Properties: Both subunits contain COPII sorting motifs on their C-termini, and ERV46 additionally contains a conserved C-terminal COPI binding dilysine motif.

Gene Ontology: retrograte transporter complex, Golgi to ER (GO:0061852); Golgi membrane (GO:0000139); endoplasmic reticulum membrane (GO:0005789); retrograde vesicle-mediated transport, Golgi to ER (GO:0006890)

Components:
- ERV46 (ER-derived vesicles protein ERV46, UniProt P39727)
- ERV41 (ER-derived vesicles protein ERV41, UniProt Q04651)

Evidence: physical interaction evidence used in manual assertion (ECO:0000353); intact:EBI-7740947